Peterson2010 - Integrated calcium homeostasis and bone remodelling (BioModels BIOMD0000000613)

Organism: Homo sapiens
Publication: PMID 19732857
Annotated as: GO:0046849, GO:0055074, GO:2000828, DOID:11199, DOID:13543



Peterson2010 - integrated calcium homeostasis
and bone remodelling



This model is described in the article:

A physiologically based
mathematical model of integrated calcium homeostasis and bone
remodeling.

Peterson MC, Riggs MM.
Bone 2010 Jan; 46(1): 49-63
Abstract:

Bone biology is physiologically complex and intimately
linked to calcium homeostasis. The literature provides a wealth
of qualitative and/or quantitative descriptions of cellular
mechanisms, bone dynamics, associated organ dynamics, related
disease sequela, and results of therapeutic interventions. We
present a physiologically based mathematical model of
integrated calcium homeostasis and bone biology constructed
from literature data. The model includes relevant cellular
aspects with major controlling mechanisms for bone remodeling
and calcium homeostasis and appropriately describes a broad
range of clinical and therapeutic conditions. These include
changes in plasma parathyroid hormone (PTH), calcitriol,
calcium and phosphate (PO4), and bone-remodeling markers as
manifested by hypoparathyroidism and hyperparathyroidism, renal
insufficiency, daily PTH 1-34 administration, and receptor
activator of NF-kappaB ligand (RANKL) inhibition. This model
highlights the utility of systems approaches to physiologic
modeling in the bone field. The presented bone and calcium
homeostasis model provides an integrated mathematical construct
to conduct hypothesis testing of influential system aspects, to
visualize elements of this complex endocrine system, and to
continue to build upon iteratively with the results of ongoing
scientific research.



BioModels Database
BIOMD0000000613.
BioModels Database:
An enhanced, curated and annotated resource for published
quantitative kinetic models.


neighbouring rights to this encoded model have been dedicated to
the public domain worldwide. Please refer to



Publication: A physiologically based mathematical model of integrated calcium homeostasis and bone remodeling. | Mark C Peterson, Matthew M Riggs | Bone , 1/ 2010 , Volume 46 , Issue 1 , pages: 49-63 , PubMed ID: 19732857

Compartments: Gut (size 1) BTO:0000545; Vasculature (size 1) BTO:0003718; Bone (size 1) BTO:0000140; PTH_Gland (size 1); Kidney (size 1); Intracellular (size 1); Osteoblast_Intracellular (size 1)

Species
- PTH [Vasculature]: initial 53.9; UniProt P01270 PTH. from README file CMT: PTH DESCR: circulating PTH UNIT: pmol SITE: vasculature PUB.EQN: 7 MODEL.EQN: 1
- S [PTH_Gland]: initial 0.5; UniProt P01270 PTH. from README file CMT: S DESCR: PTH gland pool UNIT: NA SITE: PT gland PUB.EQN: 10 MODEL.EQN: 2
- PTmax [PTH_Gland]: initial 1; UniProt P01270 PTH. from README file CMT: PTmax DESCR: PT gland max capacity UNIT: NA SITE: PT gland PUB.EQN: 11 MODEL.EQN: 3
- B [Vasculature]: initial 1260; CHEBI:17823. from README file CMT: B DESCR: circulating calcitriol UNIT: pmol SITE: vasculature PUB.EQN: 6 MODEL.EQN: 4
- SC [Vasculature]: initial 0; BTO:0004042; UniProt P01270 PTH; CHEBI:52217. from README file CMT: SC DESCR: subcutaneous PTH compartment UNIT: pmol SITE: subcutaneous PUB.EQN: NA MODEL.EQN: 5
- P [Vasculature]: initial 32.9; CHEBI:29108. from README file CMT: P DESCR: extracellular calcium UNIT: mmol SITE: vasculature PUB.EQN: 4 MODEL.EQN: 7
- ECCPhos [Vasculature]: initial 16.8; CHEBI:35780. from README file CMT: ECCPhos DESCR: extracellular phosphate UNIT: mmol SITE: vasculature PUB.EQN: 5 MODEL.EQN: 8
- T [Gut]: initial 1.2375; CHEBI:29108. from README file CMT: T DESCR: oral calcium UNIT: mmol SITE: gut PUB.EQN: 1 MODEL.EQN: 9
- R [Gut]: initial 0.5; BTO:0000648; CHEBI:29108. from README file CMT: R DESCR: calcitriol dependent ca absorption UNIT: NA SITE: gut PUB.EQN: 2 MODEL.EQN: 10
- HAp [Bone]: initial 1; CHEBI:52254. from README file CMT: HAp DESCR: hydroxyapatite UNIT: NA SITE: bone PUB.EQN: NA MODEL.EQN: 11
- OB [Bone]: initial 0.00501324; BTO:0001593. A(17) The total pool of osteoblasts from README file
- PhosGut [Gut]: initial 0.839; CHEBI:35780. from README file CMT: PhosGut DESCR: oral phosphate UNIT: mmol SITE: gut PUB.EQN: 3 MODEL.EQN: 14
- IntraPO [Intracellular]: initial 3226; CHEBI:35780. from README file CMT: IntraPO DESCR: intracellular phosphate UNIT: mmol SITE: intracellular PUB.EQN: 8 MODEL.EQN: 15
- OC [Bone]: initial 0.00115398; BTO:0000968. from README file CMT: OC DESCR: osteoclast UNIT: NA SITE: bone PUB.EQN: 18 MODEL.EQN: 16
- ROB1 [Bone]: initial 0.00104122; BTO:0000968. from README file CMT: ROB1 DESCR: responding osteoblast UNIT: NA SITE: bone PUB.EQN: 16 MODEL.EQN: 17
- L [Bone]: initial 0.4; UniProt O14788 TNFSF11. from README file CMT: L DESCR: RANKL UNIT: NA SITE: bone PUB.EQN: 22 MODEL.EQN: 20
- RNK [Bone]: initial 10; UniProt Q9Y6Q6 TNFRSF11A. from README file CMT: RNK DESCR: RANK UNIT: NA SITE: bone PUB.EQN: 21 MODEL.EQN: 21
- O [Bone]: initial 4; UniProt O00300 TNFRSF11B. from README file CMT: O DESCR: OPG UNIT: NA SITE: bone PUB.EQN: 23 MODEL.EQN: 24
- Q [Bone]: initial 100; CHEBI:29108; GO:0005622. from README file CMT: Q DESCR: bone calcium - immediately exchangeable UNIT: mmol SITE: bone PUB.EQN: 12 MODEL.EQN: 25
- Qbone [Bone]: initial 24900; CHEBI:29108; GO:0005576. from README file CMT: Qbone DESCR: bone calcium - non-immediately exchangeable UNIT: mmol SITE: bone PUB.EQN: 13 MODEL.EQN: 26
- RX2 [Osteoblast_Intracellular]: initial 10; UniProt Q13950 RUNX2. from README file CMT: RX2 DESCR: RunX2 UNIT: NA SITE: osteoblast PUB.EQN: 26 MODEL.EQN: 27
- CREB [Osteoblast_Intracellular]: initial 10; UniProt P16220 CREB1. from README file CMT: CREB DESCR: CREB UNIT: NA SITE: osteoblast PUB.EQN: 27 MODEL.EQN: 28
- BCL2 [Osteoblast_Intracellular]: initial 100; UniProt P10415 BCL2. from README file CMT: BCL2 DESCR: Bcl-2 UNIT: NA SITE: osteoblast PUB.EQN: 28 MODEL.EQN: 29
- TERISC [Vasculature]: initial 0; PubChem 16132393. from README file CMT: TERISC DESCR: teriparatide subcutaneous dosing compartment UNIT: pmol SITE: subcutaneous PUB.EQN: NA MODEL.EQN: 30
- A [Kidney]: UniProt O15528 CYP27B1. from README file CMT: A DESCR: 1-alpha hydroxylase UNIT: mmol/h SITE: kidney PUB.EQN: 9 MODEL.EQN: 6
- TGFB [Bone]: UniProt P01137 TGFB1. from README file CMT: TGFB DESCR: latent TGF beta UNIT: NA SITE: bone PUB.EQN: 19 MODEL.EQN: 18
- TGFBact [Bone]: UniProt P01137 TGFB1. from README file CMT: TGFBact DESCR: active TGFbeta UNIT: NA SITE: bone PUB.EQN: 20 MODEL.EQN: 19
- OBfast [Bone]: BTO:0001593. from README file CMT: OBfast DESCR: osteoblast - slow UNIT: NA SITE: bone PUB.EQN: 17a MODEL.EQN: 12
- OBslow [Bone]: BTO:0001593. from README file CMT: OBslow DESCR: osteoblast - fast UNIT: NA SITE: bone PUB.EQN: 17b MODEL.EQN: 13
- M [Bone]: GO:0043234; UniProt O14788 TNFSF11; UniProt Q9Y6Q6 TNFRSF11A. from README file CMT: M DESCR: RANK-RANKL complex UNIT: NA SITE: bone PUB.EQN: 24 MODEL.EQN: 22
- N [Bone]: GO:0043234; UniProt O14788 TNFSF11; UniProt O00300 TNFRSF11B. from README file CMT: N DESCR: OPG-RANKL complex UNIT: NA SITE: bone PUB.EQN: 25 MODEL.EQN: 23

Reactions
1. PTH_production: (nothing) => PTH [Vasculature]
   rate = SPTH
2. PTH_administration: TERISC [Vasculature] => PTH [Vasculature]
   rate = TERIPK
3. PTH_degradation: PTH [Vasculature] => (nothing)
   modifier: PTH [Vasculature]
   rate = kout * PTH
4. PTH_gland_pool_production: (nothing) => S [PTH_Gland]
   modifier: S [PTH_Gland]
   rate = (1 - S) * T76
5. PTH_gland_pool_degradation: S [PTH_Gland] => (nothing)
   modifier: S [PTH_Gland]
   rate = S * T75
6. PTH_max_capacity_increase: (nothing) => PTmax [PTH_Gland]
   rate = PTin
7. PTH_max_capacity_decrease: PTmax [PTH_Gland] => (nothing)
   modifier: PTmax [PTH_Gland]
   rate = PTout * PTmax
8. Calcitriol_production: (nothing) => B [Vasculature]
   modifiers: A [Kidney] (raises the rate)
   rate = A
9. Calcitriol_degradation: B [Vasculature] => (nothing)
   modifier: B [Vasculature]
   rate = T69 * B
10. SC_in: (nothing) => SC [Vasculature]
   rate = IPTHint
11. SC_out: SC [Vasculature] => (nothing)
   modifier: SC [Vasculature]
   rate = 0.693 * SC
12. alpha_hydroxylase_production: (nothing) => A [Kidney]
   rate = SE
13. alpha_hydroxylase_degradation: A [Kidney] => (nothing)
   modifier: A [Kidney]
   rate = T64 * A
14. Ca_flux_from_Bone: Q [Bone] => P [Vasculature]
   rate = J14
15. Ca_absorption: T [Gut] => P [Vasculature]
   rate = J40
16. Ca_flux_to_Bone: P [Vasculature] => Q [Bone]
   rate = J15
17. Ca_filtration: P [Vasculature] => (nothing)
   rate = J27
18. Ca_oral_intake: (nothing) => T [Gut]
   rate = OralCa * F11
19. PO4_transfer_from_bone: (nothing) => ECCPhos [Vasculature]
   rate = J41
20. PO4_absorption: PhosGut [Gut] => ECCPhos [Vasculature]
   rate = J53
21. PO4_flux_from_intracellular: IntraPO [Intracellular] => ECCPhos [Vasculature]
   rate = J56
22. PO4_transfer_to_bone: ECCPhos [Vasculature] => (nothing)
   rate = J42
23. PO4_filtration: ECCPhos [Vasculature] => (nothing)
   rate = J48
24. PO4_flux_to_intracellular: ECCPhos [Vasculature] => IntraPO [Intracellular]
   rate = J54
25. PO4_oral_intake: (nothing) => PhosGut [Gut]
   rate = OralPhos * F12
26. Intestinal_calcium_in: (nothing) => R [Gut]
   modifier: R [Gut]
   rate = T36 * (1 - R)
27. Intestinal_calcium_out: R [Gut] => (nothing)
   modifier: R [Gut]
   rate = T37 * R
28. HAp_prouction: (nothing) => HAp [Bone]
   rate = kHApIn * Osteoblast
29. HAp_out: HAp [Bone] => (nothing)
   modifier: HAp [Bone]
   rate = kLShap * HAp
30. OBfast_fraction: (nothing) => OBfast [Bone]
   rate = bigDb / PicOB * D * FracOBfast * Frackb2
31. OBfast_degradation: OBfast [Bone] => (nothing)
   modifier: OBfast [Bone]
   rate = kbfast * OBfast
32. OBslow_fraction: (nothing) => OBslow [Bone]
   rate = bigDb / PicOB * D * (1 - FracOBfast) * Frackb
33. OBslow_degradation: OBslow [Bone] => (nothing)
   modifier: OBslow [Bone]
   rate = kbslow * OBslow
34. Osteoclast_production: (nothing) => OC [Bone]
   rate = kinOC2
35. Osteoclast_degradation: OC [Bone] => (nothing)
   modifier: OC [Bone]
   rate = KLSoc * OC
36. Responding_Osteoblast_production: (nothing) => ROB1 [Bone]
   rate = ROBin
37. Responding_Osteoblast_degradation: ROB1 [Bone] => (nothing)
   modifier: ROB1 [Bone]
   rate = KPT * ROB1
38. TGFB_production: (nothing) => TGFB [Bone]
   rate = kinTGF * (Osteoblast / OB0)^OBtgfGAM
39. TGFB_activation: TGFB [Bone] => TGFBact [Bone]
   rate = koutTGFeqn
40. TGFB_degradation: TGFBact [Bone] => (nothing)
   modifier: TGFBact [Bone]
   rate = koutTGFact * TGFBact
41. RANKL_production: (nothing) => L [Bone]
   rate = kinL
42. RANKL_degradation: L [Bone] => (nothing)
   modifier: L [Bone]
   rate = koutL * L
43. RANK_production: (nothing) => RNK [Bone]
   modifiers: TGFBact [Bone]
   rate = kinRNK * TGFBact^kinRNKgam
44. RANK_degradation: RNK [Bone] => (nothing)
   modifier: RNK [Bone]
   rate = koutRNK * RNK
45. OPG_production: (nothing) => O [Bone]
   rate = pO
46. OPG_degradation: O [Bone] => (nothing)
   modifier: O [Bone]
   rate = kO * O
47. RANKLRANKL_association: L [Bone] + RNK [Bone] => M [Bone]
   modifiers: RNK [Bone], L [Bone]
   rate = k3 * RNK * L
48. RANKLRANKL_dissociation: M [Bone] => L [Bone] + RNK [Bone]
   modifier: M [Bone]
   rate = k4 * M
49. OPGRANKL_association: (nothing) => N [Bone]
   modifiers: O [Bone] (raises the rate), L [Bone] (raises the rate)
   rate = k1 * O * L
50. OPGRANKL_dissociation: N [Bone] => (nothing)
   modifier: N [Bone]
   rate = k2 * N
51. Ca_to_intracellular_transfer: Qbone [Bone] => Q [Bone]
   rate = J14a
52. Ca_to_extracellular_transfer: Q [Bone] => Qbone [Bone]
   rate = J15a
53. RunX2_production: (nothing) => RX2 [Osteoblast_Intracellular]
   rate = RX2Kin
54. RunX2_degradation: RX2 [Osteoblast_Intracellular] => (nothing)
   modifier: RX2 [Osteoblast_Intracellular]
   rate = RX2Kout * RX2
55. CREB_production: (nothing) => CREB [Osteoblast_Intracellular]
   rate = crebKin
56. CREB_degradation: CREB [Osteoblast_Intracellular] => (nothing)
   modifier: CREB [Osteoblast_Intracellular]
   rate = crebKout * CREB
57. Bcl2_production: (nothing) => BCL2 [Osteoblast_Intracellular]
   rate = bcl2Kin
58. Bcl2_degradation: BCL2 [Osteoblast_Intracellular] => (nothing)
   modifier: BCL2 [Osteoblast_Intracellular]
   rate = bcl2Kout * BCL2

Rules and equations
- T13 = CaDay / 24 / Q0
- T15 = CaDay / (2.35 * 14 * 24)
- T17 = 3.85 * T16 - 3.85
- Osteoclast = OC
- J14OC50 = exp(ln(J14OCmax * OC0^J14OCgam / T13 - OC0^J14OCgam) / J14OCgam)
- OCeqn = J14OCmax * Osteoclast^J14OCgam / (Osteoclast^J14OCgam + J14OC50^J14OCgam)
- kinRNK = (koutRNK * RNK0 + k3 * RNK0 * RANKL0 - k4 * M0) / TGFBact0^kinRNKgam
- MOCratio = M / Osteoclast
- MOCratio0 = M0 / OC0
- MOCratioEff = (MOCratio / MOCratio0)^MOCratioGam
- J14OCdepend = OCeqn * Q0 * FracJ14 * MOCratioEff
- J14 = T13 * Q0 * (1 - FracJ14) + J14OCdepend
- J41 = 0.464 * J14
- PicOCkin = Pic0
- bigDb = kb * OB0 * Pic0 / ROB0
- kinTGF = koutTGF0 * TGFB0
- koutTGF = koutTGF0
- koutTGFact = koutTGF0 * 1000
- koutTGFeqn = koutTGF * TGFB * (Osteoclast / OC0)^OCtgfGAM
- E0PicROB = FracPicROB * Pic0
- EC50PicROBparen = EmaxPicROB * TGFBact0^PicROBgam / (Pic0 - E0PicROB) - TGFBact0^PicROBgam
- EC50PicROB = exp(ln(EC50PicROBparen) / PicROBgam)
- Dr = kb * OB0 / Pic0
- PicROB = E0PicROB + EmaxPicROB * TGFBact^PicROBgam / (TGFBact^PicROBgam + EC50PicROB^PicROBgam)
- ROBin2 = Dr * PicROB
- ROBin = ROBin2
- E0PicOB = FracPicOB * Pic0
- EC50PicOBparen = EmaxPicOB * TGFBact0^PicOBgam / (Pic0 - E0PicOB) - TGFBact0^PicOBgam
- EC50PicOB = exp(ln(EC50PicOBparen) / PicOBgam)
- PicOB = E0PicOB + EmaxPicOB * TGFBact^PicOBgam / (TGFBact^PicOBgam + EC50PicOB^PicOBgam)
- KPT = 1 * bigDb / PicOB
- D = ROB1
- EC50MeffOC = exp(ln(M0^kinOCgam * EmaxMeffOC / (1 - E0Meff) - M0^kinOCgam) / kinOCgam)
- MeffOC = E0Meff + EmaxMeffOC * M^kinOCgam / (M^kinOCgam + EC50MeffOC^kinOCgam)
- kinOC2 = Da * PicOCkin * MeffOC * OC0
- E0PicOC = FracPicOC * Pic0
- EC50PicOCparen = EmaxPicOC * TGFBact0^PicOCgam / (Pic0 - E0PicOC) - TGFBact0^PicOCgam
- EC50PicOC = exp(ln(EC50PicOCparen) / PicOCgam)
- PicOC = E0PicOC + EmaxPicOC * TGFBact^PicOCgam / (TGFBact^PicOCgam + EC50PicOC^PicOCgam)
- PiL0 = k3 / k4 * RANKL0
- PiL = M / 10
- EC50survInPar = (E0RANKL - EmaxL) * PiL0^LsurvOCgam / (E0RANKL - 1) - PiL0^LsurvOCgam
- EC50surv = exp(ln(EC50survInPar) / LsurvOCgam)
- LsurvOC = E0RANKL - (E0RANKL - EmaxL) * PiL^LsurvOCgam / (PiL^LsurvOCgam + EC50surv^LsurvOCgam)
- KLSoc = Da * PicOC * LsurvOC
- C4 = PTH / V1
- T66 = (T67^AlphOHgam + 3.85^AlphOHgam) / 3.85^AlphOHgam
- k15a = k14a * QboneInit / Q0
- J14a = k14a * Qbone
- J15a = k15a * Q
- kLShap = 1 / HApMRT
- kHApIn = kLShap / OB0
- J15 = T15 * P * (1 - FracJ15) + T15 * P * FracJ15 * HAp
- J42 = 0.464 * J15
- OBfast0 = OB0 * FracOBfast
- Osteoblast = OBfast + OBslow
- kinLbase = koutL * RANKL0
- OsteoEffect = (Osteoblast / OB0)^OsteoEffectGam
- PTH50 = EmaxLpth * 3.85 - 3.85
- PTHconc = C4
- LpthEff = EmaxLpth * PTHconc / (PTH50 * OsteoEffect^TESTPOWER + PTHconc)
- kinL = kinLbase * OsteoEffect * LpthEff
- pObase = kO * OPG0
- pO = pObase * D / ROB0 * (PTHconc + opgPTH50 * D / ROB0) / (2 * PTHconc) + IO
- RX2Kin = RX2Kout0 * RX20
- EC50PTHRX2x = EmaxPTHRX2x * 3.85 / (RX2Kout0 - E0rx2Kout) - 3.85
- RX2Kout = E0rx2Kout + EmaxPTHRX2x * PTHconc / (PTHconc + EC50PTHRX2x)
- EC50PTHcreb = EmaxPTHcreb * 3.85 / (1 - E0crebKin) - 3.85
- crebKin0 = crebKout * CREB0
- crebKin = crebKin0 * (E0crebKin + EmaxPTHcreb * PTHconc / (PTHconc + EC50PTHcreb))
- bcl2Kin = RX2 * CREB * 0.693
- CaConc = P / 14
- C2 = ECCPhos / V1
- PO4inhPTH = (C2 / 1.2)^PO4inhPTHgam
- PhosEffTop = (PhosEff0 - 1) * (1.2^PhosEffGam + PhosEff50^PhosEffGam)
- PhosEffBot = PhosEff0 * 1.2^PhosEffGam
- PhosEffMax = PhosEffTop / PhosEffBot
- PhosEff = PhosEff0 - PhosEffMax * PhosEff0 * C2^PhosEffGam / (C2^PhosEffGam + PhosEff50^PhosEffGam)
- PhosEffect = {PhosEff if C2 > 1.2; otherwise 1}
- T68 = T66 * C4^AlphOHgam / (T67^AlphOHgam * PO4inhPTH + C4^AlphOHgam)
- SE = T65 * T68 * PhosEffect
- C8 = B / V1
- C1 = P / V1
- T36 = T33 + (T34 - T33) * C8^CaPOgam / (T35^CaPOgam + C8^CaPOgam)
- T37 = T34 - (T34 - T33) * C8^CaPOgam / (T35^CaPOgam + C8^CaPOgam)
- CaFilt = 0.6 * 0.5 * GFR * C1
- ReabsMax = (0.3 * GFR * 2.35 - 0.149997) * (Reabs50 + 2.35) / 2.35
- ReabsPTHeff = T16 * C4 / (C4 + T17)
- CaReabsActive = ReabsMax * C1 / (Reabs50 + C1) * ReabsPTHeff
- T20 = CaFilt - CaReabsActive
- T10 = T7 * C8 / (C8 + T9)
- J27a = (2 - T10) * T20
- J27 = {0 if J27a < 0; otherwise J27a}
- ScaEff = (2.35 / CaConc)^ScaEffGam
- T72 = 90 * ScaEff
- T73 = T71 * (C8 - T72)
- T74 = (exp(T73) - exp(-T73)) / (exp(T73) + exp(-T73))
- T75 = T70 * (0.85 * (1 + T74) + 0.15)
- T76 = T70 * (0.85 * (1 - T74) + 0.15)
- T47 = T46 * 0.88 * GFR
- J48a = 0.88 * GFR * C2 - T47
- J48 = {0 if J48a < 0; otherwise J48a}
- J53 = T52 * PhosGut
- J54 = T49 * C2
- J56 = T55 * IntraPO
- E0PicOBkb = MultPicOBkb * Pic0
- EmaxPicOBkb = FracPic0kb * Pic0
- EC50PicOBparenKb = (E0PicOBkb - EmaxPicOBkb) * TGFBact0^PicOBgamkb / (E0PicOBkb - Pic0) - TGFBact0^PicOBgamkb
- EC50PicOBkb = exp(ln(EC50PicOBparenKb) / PicOBgamkb)
- PicOBkb = E0PicOBkb - (E0PicOBkb - EmaxPicOBkb) * TGFBact^PicOBgamkb / (TGFBact^PicOBgamkb + EC50PicOBkb^PicOBgamkb)
- PicOBkbEff = PicOBkb / Pic0
- E0RUNX2kbEff = E0RUNX2kbEffFACT * kb
- RUNX2 = {BCL2 - 90 if BCL2 > 105; otherwise 10}
- RUNkbMax = E0RUNX2kbEff * RUNkbMaxFact
- INparen = RUNkbMax * RUNX20^RUNkbGAM / (E0RUNX2kbEff - kb) - RUNX20^RUNkbGAM
- RUNkb50 = exp(ln(INparen) / RUNkbGAM)
- RUNX2kbPrimeEff = RUNkbMax * RUNX2^RUNkbGAM / (RUNX2^RUNkbGAM + RUNkb50^RUNkbGAM)
- kbprime = E0RUNX2kbEff * PicOBkbEff - RUNX2kbPrimeEff
- kbslow = kbprime * Frackb
- kbfast = (kb * OB0 + kbslow * OBfast0 - kbslow * OB0) / OBfast0
- Frackb2 = kbfast / kbprime
- T29 = (T28 * T0 - 0.17533 * T0) / 0.17533
- T31 = T28 * T / (T + T29)
- T83 = R / 0.5
- J40 = T31 * T * T83 / (T + T81) + T87 * T
- T85Rpart = R^T80 / (R^T80 + T81^T80)
- T85 = T77 * T85Rpart
- F11 = T85
- INparenCtriol = (CtriolMax - CtriolMin) * C8^CtriolPTgam / (CtriolMax - 1) - C8^CtriolPTgam
- Ctriol50 = exp(ln(INparenCtriol) / CtriolPTgam)
- CtriolPTeff = CtriolMax - (CtriolMax - CtriolMin) * C8^CtriolPTgam / (C8^CtriolPTgam + Ctriol50^CtriolPTgam)
- PTin = PTout * CtriolPTeff
- INparenCa = (T58 - T61) * 2.35^T59 / (T58 - 385) - 2.35^T59
- T60 = exp(ln(INparenCa) / T59)
- FCTD = S / 0.5 * PTmax
- T63 = T58 - (T58 - T61) * CaConc^T59 / (CaConc^T59 + T60^T59)
- EPTH = T63 * FCTD
- IPTH = 0.693 * SC + IPTHinf
- SPTH = EPTH + IPTH
- kout = T57 / 14
- TERIPK = TERISC * TERICL / TERIVC

Parameters
Pic0 = 0.228142; FracOBfast = 0.797629; k3 = 6.24e-06; k4 = 0.112013; k1 = 6.24e-06; k2 = 0.112013; V1 = 14; CaDay = 88; FracJ14 = 0.107763; J14OCmax = 0.543488; J14OCgam = 1.6971; FracJ15 = 0.114376
kinRNKgam = 0.151825; koutRNK = 0.00323667; MOCratioGam = 0.603754; Da; OBtgfGAM = 0.0111319; koutTGF0 = 2.98449e-05; koutTGFGam = 0.919131; OCtgfGAM = 0.593891; EmaxPicROB = 3.9745; PicROBgam = 1.80968; FracPicROB = 0.883824; PicOBgam = 0.122313
FracPicOB = 0.000244818; EmaxPicOB = 0.251636; E0Meff = 0.388267; EmaxMeffOC = 3.15667; kinOCgam = 8.53065; EmaxPicOC = 1.9746; FracPicOC = 0.878215; PicOCgam = 1.0168; E0RANKL = 3.80338; EmaxL = 0.469779; GFR; T16 = 1.06147
T64 = 0.05; T65 = 6.3; T67 = 1.54865; AlphOHgam = 0.111241; k14a = 2.44437e-05; HApMRT = 3.60609; koutL = 0.00293273; OsteoEffectGam = 0.173833; TESTPOWER = 1; opgPTH50 = 3.85; IO = 0; RX2Kout0 = 0.693
E0rx2Kout = 0.125; EmaxPTHRX2x = 5; E0crebKin = 0.5; EmaxPTHcreb = 3.39745; crebKout = 0.00279513; bcl2Kout = 0.693; ScaEffGam = 0.9; PhosEff0 = 1.52493; PhosEff50 = 1.3021; PhosEffGam = 8.25229; PO4inhPTHgam = 0; T69 = 0.1
Reabs50 = 1.57322; T7 = 2; T9 = 90; T70 = 0.01; T71 = 0.03; T33 = 0.003; T34 = 0.037; T35 = 90; CaPOgam = 1; T46 = 1.142; T52 = 0.365; OralPhos
F12 = 0.7; T49 = 51.8; T55 = 0.019268; PicOBgamkb = 2.92375; MultPicOBkb = 3.11842; FracPic0kb = 0.764028; E0RUNX2kbEffFACT = 1.01; RUNkbGAM = 3.67798; RUNkbMaxFact = 0.638114; RUNX20 = 10; Frackb = 0.313186; T81 = 0.75
T87 = 0.0495; T0 = 1.58471; T28 = 0.9; OralCa; T77 = 0.909359; T80 = 4; CtriolPTgam = 12.5033; CtriolMax = 4.1029; CtriolMin = 0.9; PTout = 0.0001604; T57 = 100; T58 = 6249.09
T59 = 11.7387; T61 = 96.25; IPTHint = 0; IPTHinf = 0; LsurvOCCgam = 3.0923; EmaxLpth = 1.30721; kO = 15.8885; kb = 0.000605516; LsurvOCgam = 3.09023; TERIVC = 133; TERICL = 94.3; TERIKA = 16.4
Q0; OC0; RNK0; RANKL0; RNKL0; OB0; ROB0; QboneInit; OPG0; RX20; CREB0; M0
TGFBact0; TGFB0; event_counter = 0; teri_times_interval = 24; teri_times_initial = 12; teri_number_of_doses = 3; teri_dose_mcg = 20

Initial assignments
- A = B / 10
- TGFB = Pic0 * 1000
- TGFBact = Pic0
- OBfast = OB * FracOBfast
- OBslow = OB * (1 - FracOBfast)
- M = k3 * RNK * L / k4
- N = k1 * O * L / k2
- Da = 0.7 / 24
- GFR = 100 / 16.667
- OralPhos = 10.5 / 24
- OralCa = 24.055 / 24
- Q0 = Q
- OC0 = OC
- RNK0 = RNK
- RANKL0 = L
- RNKL0 = L
- OB0 = OB
- ROB0 = ROB1
- QboneInit = Qbone
- OPG0 = O
- RX20 = RX2
- CREB0 = CREB
- M0 = M
- TGFBact0 = TGFBact
- TGFB0 = TGFB

Events
- Event: when time = teri_times_initial or time = event_counter + teri_times_initial and time < teri_times_interval * teri_number_of_doses + teri_times_initial, set event_counter = event_counter + teri_times_interval, TERISC = teri_dose_mcg * 1000000 / 4117.8